Pathway: gluconeogenesis
Organism: Methanospirillum hungatei JF-1 (strain ATCC 27890 / DSM 864 / NBRC 100397 / JF-1)

Class: Carbohydrate biosynthesis

Member: Fructose-1,6-bisphosphatase class 1, gene fbp (Mhun_1206), UniProt Q2FM20, EC 3.1.3.11
  beta-D-fructose 1,6-bisphosphate + H2O = beta-D-fructose 6-phosphate + phosphate [RHEA:11064]
  Cofactors: Mg(2+)
  Location: Cytoplasm
  Evidence for the pathway: by sequence model
